dTDP-beta-D-olivose (cpd09196) in ModelSEED biochemistry

formula C16H24N2O14P2, charge -2, mass 530.0

Consumed in:
- 100-1 + dTDP-beta-D-olivose <=> H+ + dTDP + Urdamycin B (rxn04495)
- 104-2 + dTDP-beta-D-olivose + dTDP-beta-L-rhodinose <=> 2 H+ + 2 dTDP + 124-1 (rxn04497)
- Urdamycinone F + dTDP-beta-D-olivose + 2 dTDP-beta-L-rhodinose <=> 3 H+ + 3 dTDP + Urdamycin F (rxn04499)
- Urdamycin G + dTDP-beta-D-olivose <=> H+ + dTDP + Urdamycin A (rxn04503)
- Premithramycinone + dTDP-beta-D-olivose <=> H+ + dTDP + Premithramycin A1 (rxn04548)
- Premithramycin A3 + 2 dTDP-beta-D-olivose <=> 2 dTDP + Premithramycin B (rxn04552)